A compound

Properties:
- Formula: C20H33N2O
- Exact mass: 317.2593
- Mol weight: 317.4888

Classification:
- Anatomical Therapeutic Chemical (ATC) classification > A ALIMENTARY TRACT AND METABOLISM > A03 DRUGS FOR FUNCTIONAL GASTROINTESTINAL DISORDERS > A03A DRUGS FOR FUNCTIONAL GASTROINTESTINAL DISORDERS > A03AB Synthetic anticholinergics, quaternary ammonium compounds > A03AB10 this compound
- Drug groups > Neuropsychiatric agent > DG01491  Muscarinic cholinergic receptor antagonist > DG00039  this compound

Name of this compound: Hexocyclium
KEGG compound C07811

Comment:
- ATC code: A03AB10
- Drug group: DG00039

Cross-references:
- CAS: 6004-98-4
- PubChem: 10013
- ChEBI: 5707
- NIKKAJI: J8.332A
